Fraser syndrome
KEGG disease H00687
Category: Congenital malformation

Fraser syndrome or cryptophthalmos is a rare autosomal recessive disorder characterized by major features such as cryptophthalmos with completely fused eyelids, partial syndactyly, renal abnormalities, and genital malformations.

Genes:
  (FRASRS1) FRAS1 (Fraser extracellular matrix complex subunit 1)
  (FRASRS2) FREM2 (FRAS1 related extracellular matrix 2)
  (FRASRS3) GRIP1 (glutamate receptor interacting protein 1)

Pathways:
  Integrin signaling (hsa04518)

Networks:
  Integrin signaling (nt06548)

Classification:
  Human diseases in ICD-11 classification > 20 Developmental anomalies > Multiple developmental anomalies or syndromes > LD2H  Syndromic genetic deafness
  Pathway-based classification of diseases > Cellular processes > nt06548  Integrin signaling

Cross-references:
  ICD-11: LD2H.0
  MeSH: D058497
  OMIM: 219000 617666 617667

References:
  Slavotinek AM and Tifft CJ. Fraser syndrome and cryptophthalmos: review of the diagnostic criteria and evidence for phenotypic modules in complex malformation syndromes. J Med Genet 39:623-33 (2002) doi:10.1136/jmg.39.9.623
  Kabra M et al. Fraser-cryptophthalmos syndrome. Indian J Pediatr 67:775-8 (2000) doi:10.1007/BF02723939
  Thomas IT et al. Isolated and syndromic cryptophthalmos. Am J Med Genet 25:85-98 (1986) PMID:3099574
  McGregor L et al. Fraser syndrome and mouse blebbed phenotype caused by mutations in FRAS1/Fras1 encoding a putative extracellular matrix protein. Nat Genet 34:203-8 (2003) PMID:12766769 [FRASRS1]
  Jadeja S et al. Identification of a new gene mutated in Fraser syndrome and mouse myelencephalic blebs. Nat Genet 37:520-5 (2005) PMID:15838507 [FRASRS2]
  Vogel MJ et al. Mutations in GRIP1 cause Fraser syndrome. J Med Genet 49:303-6 (2012) PMID:22510445 [FRASRS3]
